Clavaminate (cpd04063) in ModelSEED biochemistry

formula C8H10N2O4, charge 0, mass 198.0; SMILES [NH3+]C/C=C1\O[C@H]2CC(=O)N2[C@@H]1C(=O)[O-]; InChIKey GQHALSXZONOXGJ-WHJCQOFKSA-N

Synonyms: (2S,3Z,5S)-3-(2-azaniumylethylidene)-7-oxo-4-oxa-1-azabicyclo[3.2.0]heptane-2-carboxylate; (3S,5S)-clavaminic acid; Clavaminic acid; clavaminic acid

KEGG C06660; MetaCyc CLAVAMINATE; ChEBI 57300

Formed in:
- O2 + 2-Oxoglutarate + Dihydroclavaminate => H2O + CO2 + Succinate + Clavaminate (rxn03766, EC 1.14.11.21)
Consumed in:
- Clavaminate => Clavulanate-9-aldehyde (rxn03767)
- Clavaminate => (3R,5R)-clavaldehyde (rxn25217)
- ATP + Glycine + Clavaminate <=> ADP + Phosphate + H+ + N-glycylclavaminate (rxn60283)